MNXR133686: reaction in the MetaNetX namespace

Reaction: 2 H(+) + acetate + 4-nitrophenol = 4-nitrophenyl acetate + H2O
Mass and charge balanced.
EC numbers: 1.1.1.1 (alcohol dehydrogenase); 1.2.1.3 (aldehyde dehydrogenase (NAD(+))); 1.2.1.88 (L-glutamate gamma-semialdehyde dehydrogenase); 3.1.1; 3.1.1.1 (carboxylesterase); 3.1.1.101 (poly(ethylene terephthalate) hydrolase); 3.1.1.2 (arylesterase); 3.1.1.3 (triacylglycerol lipase); 3.1.1.6 (acetylesterase); 3.1.1.7 (acetylcholinesterase); 3.1.1.74 (cutinase); 3.1.1.88 (pyrethroid hydrolase); 3.1.2.12 (S-formylglutathione hydrolase)

The same reaction in each source database:
- SABIO-RK 8104: H2O + p-Nitrophenyl acetate = Acetate + p-Nitrophenol
